RIGI: pathway-derived functional interactions
Reactome functional interaction network. Organism: Homo sapiens.

RIGI acts on [catalysis, inhibition, same complex, shared input] TBK1.
RIGI acts on [catalysis, same complex, shared input] CHUK, IKBKB, IKBKG.
RIGI is acted on by [catalysis, same complex, same reaction, shared input] HERC5, UBE2L6.
RIGI is acted on by [catalysis, same complex, shared input] ITCH, RNF135, TRIM4.
RIGI is acted on by [catalysis, shared input] ARIH1.
RIGI is acted on by [catalysis] CYLD, OTUD5, RNF125, RNF216, UBE2D3.
RIGI is acted on by [expression control] STAT1, STAT2, TFAP2C.
RIGI is functionally linked, without direction, to [catalysis, inhibition, same complex, same reaction, shared input] TRIM25.
RIGI is functionally linked, without direction, to [same complex, same reaction, shared input] ISG15, NLRC5, UBA7.
RIGI is functionally linked, without direction, to [same complex, shared input] ATG12, ATG5, CASP10, CASP8, FADD, IFI27, IFI6, IKBKE, IRF3, IRF7, MAP3K1, MAVS, OASL, PCBP2, RIPK1, TANK, TRAF2, TRAF3, TRAF6.
RIGI is functionally linked, without direction, to [same complex] USP17L2, USP21, USP25.
RIGI is functionally linked, without direction, to [same reaction] DHX58, NLRX1.
RIGI is functionally linked, without direction, to [shared input] IFIH1, SIKE1.